Il1rl2 (MGI:MGI:1913107)
GO-CAM causal activity model. Organism: Mus musculus.

Annotated activities:
- Il1rl2 has cytokine receptor activity [sequence similarity: PMID 10882729]
- Il1rl2 acts causally upstream of or within positive regulation of interleukin-6 production [genetic interaction: PMID 21860022]
- Il1rl2 acts causally upstream of or within regulation of inflammatory response [mutant phenotype: PMID 23064362]
- Il1rl2 acts causally upstream of or within positive regulation of T cell differentiation [mutant phenotype: PMID 22968459]
Other statements:
- Il1rl2 has no recorded location [no data found: GO_REF:0000015]